MNXR171448: reaction in the MetaNetX namespace

Reaction: a 5-methyl-2'-deoxycytidine in DNA (MNXM1090308) + L-ascorbate (MNXM727871) + O2 (MNXM735438) = a (8S,9R)-5-glyceryl-2'-deoxycytidine in DNA (MNXM1091094) + CO2 (MNXM13) + glyoxylate (MNXM69)
Not balanced or not checked.
Compounds:
- a 5-methyl-2'-deoxycytidine in DNA (MNXM1090308; rheaG:11370)
- L-ascorbate (MNXM727871; chebi:38290), C6H7O6, charge -1, SMILES O=C1O[C@H]([C@@H](O)CO)C([O-])=C1O
- O2 (MNXM735438; chebi:15379), O2, charge 0, SMILES O=O
- a (8S,9R)-5-glyceryl-2'-deoxycytidine in DNA (MNXM1091094; rheaG:15516)
- CO2 (MNXM13; chebi:16526), CO2, charge 0, SMILES O=C=O
- glyoxylate (MNXM69; chebi:36655), C2HO3, charge -1, SMILES O=CC(=O)[O-]

The same reaction in each source database:
- Rhea 60136: a 5-methyl-2'-deoxycytidine in DNA + L-ascorbate + O2 = a (8S,9R)-5-glyceryl-2'-deoxycytidine in DNA + glyoxylate + CO2
